A KEGG ortholog group

The ortholog described above: KN motif and ankyrin repeat domain-containing protein
KEGG ortholog K22808
Symbol: KANK

## Genes in model organisms
  Homo sapiens (human): KANK4, KANK1, KANK3, KANK2
  Drosophila melanogaster (fruit fly): Kank
  Caenorhabditis elegans (nematode): vab-19
  Rattus norvegicus (rat): Kank2, Kank1, Kank4, Kank3
